Organism: Macaca fascicularis (Crab-eating macaque) (Cynomolgus monkey)

Member: Fatty acid 2-hydroxylase, gene FA2H, UniProt Q4R4P4, EC 1.14.18.-
  a 1,2-saturated fatty acid + 2 Fe(II)-[cytochrome b5] + O2 + 2 H(+) => a (R)-2-hydroxy fatty acid + 2 Fe(III)-[cytochrome b5] + H2O [RHEA:38855]
  hexadecanoate + 2 Fe(II)-[cytochrome b5] + O2 + 2 H(+) => (R)-2-hydroxyhexadecanoate + 2 Fe(III)-[cytochrome b5] + H2O [RHEA:38551]
  octadecanoate + 2 Fe(II)-[cytochrome b5] + O2 + 2 H(+) => (R)-2-hydroxyoctadecanoate + 2 Fe(III)-[cytochrome b5] + H2O [RHEA:39815]
  docosanoate + 2 Fe(II)-[cytochrome b5] + O2 + 2 H(+) => 2-hydroxydocosanoate + 2 Fe(III)-[cytochrome b5] + H2O [RHEA:39819]
  tetracosanoate + 2 Fe(II)-[cytochrome b5] + O2 + 2 H(+) => (R)-2-hydroxytetracosanoate + 2 Fe(III)-[cytochrome b5] + H2O [RHEA:38559]
  Cofactors: Zn(2+)
  Location: Endoplasmic reticulum membrane; Multi-pass membrane protein. Microsome membrane; Multi-pass membrane protein
  Function: Catalyzes the hydroxylation of free fatty acids at the C-2 position to produce 2-hydroxy fatty acids, which are building blocks of sphingolipids and glycosphingolipids common in neural tissue and epidermis. FA2H is stereospecific for the production of (R)-2-hydroxy fatty acids (By similarity). Plays an essential role in the synthesis of galactosphingolipids of the myelin sheath (By similarity). Responsible for the synthesis of sphingolipids and glycosphingolipids involved in the formation of epidermal lamellar bodies critical for skin permeability barrier (By similarity). Participates in the synthesis of glycosphingolipids and a fraction of type II wax diesters in sebaceous gland, specifically regulating hair follicle homeostasis. Involved in the synthesis of sphingolipids of plasma membrane rafts, controlling lipid raft mobility and trafficking of raft-associated proteins (By similarity).
  Evidence for the pathway: by similarity

Pathway: galactosylceramide biosynthesis (sphingolipid metabolism) in Macaca fascicularis (Crab-eating macaque) (Cynomolgus monkey).
